Pathway figure: Signalling mechanisms mediating Zn2+-induced TRPM2 channel activation and cell death in microglial cells
Paper: Signalling mechanisms mediating Zn2+-induced TRPM2 channel activation and cell death in microglial cells. Sharifah Syed Mortadza, et al. Sci Rep. 2017;7:45032. PMC5359577, F10
Candidate Homo sapiens genes, from OCR of the figure and alias matching: TRPM2, PARG, CA1

Caption: TRPM2 channels are expressed in microglial cells as Ca2+-permeable cationic channel on the cell surface. Zn2+ activates the TRPM2 channel involving multiple-step intracellular signalling pathways in microglia cell death. Zn2+ stimulates PKC and NADPH oxidases, ROS generating-enzyme. ROS activates PARP-1 and PARG in the nucleus leading to ADPR production and subsequent activation of TRPM2-dependent Ca2+ influx to increase the cytoplasmic Ca2+ concentrations ([Ca2+]c). Elevated [Ca2+]c in turn activate the PYK2/MEK/ERK signalling pathway as a positive feedback mechanism that amplifies activation of PARP-1, leading to TRPM2-mediated Ca2+ overloading and cell death. Abbreviations: PKC, protein kinase C; NADPH oxidase, nicotinamide adenine dinucleotide phosphate-dependent oxidase; ROS, reactive oxygen species; ERK, extracellular signal-regulated kinase; NAD, nicotinamide adenine dinucleotide; pADPR, poly(ADP-ribose) moiety; ADPR, ADP-ribose; PARP-1, poly(ADP-ribose) polymerase 1; PARG, poly(ADP-ribose) glycohydrolase; MEK, mitogen-activated kinase; PYK2, protein tyrosine kinase 2.
